MNXR188313: Lactose transport via ABC system (import)

Reaction: lactose [side 1] + H(+) [side 1] + ADP [side 1] + phosphate [side 1] = lactose [side 2] + ATP [side 1] + H2O [side 1]
Mass and charge balanced. Transport between compartments.

The same reaction in each source database:
- BiGG LCTSabc (Lactose transport via ABC system (import)): ADP C10H12N5O10P2 [cytosol] + H+ [cytosol] + Lactose C12H22O11 [cytosol] + Phosphate [cytosol] = ATP C10H12N5O13P3 [cytosol] + H2O H2O [cytosol] + Lactose C12H22O11 [extracellular]
